MNXR160391: Formation of 1-Linoleoylglycerophosphocholine (Delta 9, 12) by Phospholipase A2

Reaction: 1-(9Z,12Z)-octadecadienoyl-sn-glycero-3-phosphocholine (MNXM1107799) + R total 2 position (MNXM739609) = phosphatidylcholine(1+) (MNXM726687) + H2O (WATER)
Not balanced or not checked.
Compounds:
- 1-(9Z,12Z)-octadecadienoyl-sn-glycero-3-phosphocholine (MNXM1107799; chebi:28733), C26H50NO7P, charge 0, SMILES CCCCC/C=C\C/C=C\CCCCCCCC(=O)OC[C@@H](O)COP(=O)([O-])OCC[N+](C)(C)C
- R total 2 position (MNXM739609; biggM:Rtotal2), CO2*, charge -1, SMILES [*]C(=O)[O-]
- phosphatidylcholine(1+) (MNXM726687; chebi:49183), C10H19NO8P*2, charge 1, SMILES [*]C(=O)OCC(COP(=O)(O)OCC[N+](C)(C)C)OC([*])=O
- H2O (WATER; mnx:WATER), H2O, charge 0, SMILES [H]O[H]

The same reaction in each source database:
- BiGG PCHOLLINL_HSPLA2 (Formation of 1-Linoleoylglycerophosphocholine (Delta 9, 12) by Phospholipase A2): H+ + R total 2 position + 1-Linoleoylglycerophosphocholine (Delta 9,12) = H2O H2O + Phosphatidylcholine (homo sapiens)
